Reactions of EC class 3.2.1 outside named pathways (BKMS-react) (part 4 of 5)

- beta-fructofuranosidase (EC 3.2.1.26); levanase (EC 3.2.1.65); fructan beta-fructosidase (EC 3.2.1.80): raffinose + H2O = beta-D-fructofuranose + 6-O alpha-D-galactopyranosyl-alpha-D-glucopyranose
   note: natural substrates
   ids: BRENDA BR15990
- mannosyl-oligosaccharide 1,2-alpha-mannosidase (EC 3.2.1.113); endoplasmic reticulum Man9GlcNAc2 1,2-alpha-mannosidase (EC 3.2.1.209); alpha-mannosidase (EC 3.2.1.24): Man9GlcNAc2 + H2O = Man8GlcNAc2 + mannose
   note: natural substrates
   ids: BRENDA BS373781
- beta-agarase (EC 3.2.1.81); extracellular agarase (EC 3.2.1.B1): agarose + H2O = neoagarooctaose + neoagarodecaose
   note: natural substrates, generic
   ids: BRENDA BS391200
- beta-agarase (EC 3.2.1.81): neoagarooctaose + H2O = 2 neoagarotetraose
   note: natural substrates
   ids: BRENDA BR16026
- glucan 1,4-alpha-maltohexaosidase (EC 3.2.1.98): (Glcalpha(1-4))m + H2O = (Glcalpha(1-4))m-6 + maltohexaose
   note: natural substrates, generic, polymer
   ids: BRENDA BR19223
- mannosyl-glycoprotein endo-beta-N-acetylglucosaminidase (EC 3.2.1.96); chitinase (EC 3.2.1.14); exo-chitinase (non-reducing end) (EC 3.2.1.200); exo-chitinase (reducing end) (EC 3.2.1.201); endo-chitodextinase (EC 3.2.1.202); beta-N-acetylhexosaminidase (EC 3.2.1.52): N,N',N'',N'''-tetraacetylchitotetraose + H2O = 2 N,N'-diacetylchitobiose
   note: natural substrates
   ids: BRENDA BS115844
- lysozyme (EC 3.2.1.17); beta-N-acetylhexosaminidase (EC 3.2.1.52): N,N',N'',N'''-tetraacetylchitotetraose + H2O = N,N',N''-triacetylchitotriose + N-acetyl-D-glucosamine
   note: natural substrates
   ids: BRENDA BR19207
- oligosaccharide reducing-end xylanase (EC 3.2.1.156): beta-D-xylopyranosyl-(1-4)-beta-D-xylopyranosyl-(1-4)-beta-D-xylopyranosyl-(1-4)-beta-D-xylopyranose + H2O = 2 beta-D-xylopyranosyl-(1-4)-alpha-D-xylopyranose
   note: natural substrates
   ids: BRENDA BR48638
- glucan 1,4-alpha-maltohydrolase (EC 3.2.1.133): maltotriose + H2O = isomaltose + isopanose + panose + branched glucooligosaccharides
   note: natural substrates, generic, polymer
   ids: BRENDA BS402761
- glucan 1,4-alpha-glucosidase (EC 3.2.1.3): isomaltose = isomaltooligosaccharide
   note: natural substrates, polymer
   ids: BRENDA BS370998
- cyclomaltodextrinase (EC 3.2.1.54): alpha-cyclodextrin + H2O = isomaltooligosaccharides
   note: natural substrates, polymer
   ids: BRENDA BS430874
- mannosyl-glycoprotein endo-beta-N-acetylglucosaminidase (EC 3.2.1.96): (Man)3(GlcNAc)2Asn + H2O = (Man)3GlcNAc + GlcNAc-Asn
   note: natural substrates
   ids: BRENDA BR19222
- glucan endo-1,6-beta-glucosidase (EC 3.2.1.75): laminarin + H2O = gentobiose + D-glucose
   note: natural substrates, generic
   ids: BRENDA BS446298
- mannosyl-oligosaccharide 1,2-alpha-mannosidase (EC 3.2.1.113): Man8GlcNAc2-[protein] (isomer 8A1,2,3B1,3) + 3 H2O = Man5GlcNAc2-[protein] + 3 beta-D-mannopyranose
   note: natural substrates
   ids: BRENDA BR52940
- mannosyl-oligosaccharide 1,2-alpha-mannosidase (EC 3.2.1.113): Man6GlcNAc2-[protein] (isomer 6A1,2B2) + H2O = Man5GlcNAc2-[protein] + beta-D-mannopyranose
   note: natural substrates
   ids: BRENDA BR52939
- mannosyl-oligosaccharide 1,2-alpha-mannosidase (EC 3.2.1.113); alpha-mannosidase (EC 3.2.1.24): Man9GlcNAc2-[protein] + 4 H2O = Man5GlcNAc2-[protein] + 4 beta-D-mannopyranose
   note: natural substrates
   ids: BRENDA BR52935
- mannosyl-oligosaccharide 1,2-alpha-mannosidase (EC 3.2.1.113): Man8GlcNAc2-[protein] (isomer 8A1,2,3B1,3) + H2O = Man7GlcNAc2-[protein] (isomer 7A1,2,3B1) + beta-D-mannopyranose
   note: natural substrates
   ids: BRENDA BR52941
- mannosyl-oligosaccharide 1,2-alpha-mannosidase (EC 3.2.1.113): Man7GlcNAc2-[protein] (isomer 7A1,2,3B1) + H2O = Man6GlcNAc2-[protein] (isomer 6A1,2,3) + beta-D-mannopyranose
   note: natural substrates
   ids: BRENDA BR52942
- mannosyl-oligosaccharide 1,2-alpha-mannosidase (EC 3.2.1.113): Man9GlcNAc2-[protein] + H2O = Man8GlcNAc2-[protein] (isomer 8A1,2,3B1,2) + beta-D-mannopyranose
   note: natural substrates
   ids: BRENDA BR52936
- limit dextrinase (EC 3.2.1.142); amylo-alpha-1,6-glucosidase (EC 3.2.1.33): alpha-D-glucopyranosyl-(1-4)-[alpha-D-glucopyranosyl-(1-6)]-alpha-D-glucopyranosyl-(1-4)-alpha-D-glucopyranosyl-(1-4)-alpha-D-glucopyranose + H2O = alpha-D-glucopyranosyl-(1-4)-alpha-D-glucopyranosyl-(1-4)-alpha-D-glucopyranosyl-(1-4)-alpha-D-glucopyranose + D-glucose
   note: natural substrates
   ids: BRENDA BR22658
- endo-1,3(4)-beta-glucanase (EC 3.2.1.6): (Glcbeta(1-3))n + H2O = laminaripentaose + (Glcbeta(1-3))n-5
   note: natural substrates, generic, polymer
   ids: BRENDA BR16014
- glucan 1,3-beta-glucosidase (EC 3.2.1.58): (Glcbeta(1-3))n + H2O = (Glcbeta(1-3))n-1 + alpha-D-glucopyranose
   note: natural substrates, generic, polymer
   ids: BRENDA BR16012
- alpha-N-acetylglucosaminidase (EC 3.2.1.50): (GlcNAcalpha(1-4))n + H2O = (GlcNAcalpha(1-4))n-1 + 2-(acetylamino)-2-deoxy-beta-D-glucopyranose
   note: natural substrates, generic, polymer
   ids: BRENDA BR22666
- mannan 1,4-mannobiosidase (EC 3.2.1.100): (1,4-beta-D-mannopyranosyl)n-1,4-beta-D-mannopyranose + H2O = (1,4-beta-D-mannopyranosyl)n-2-1,4-beta-D-mannopyranose  + 4-O-beta-D-mannopyranosyl-beta-D-mannopyranose
   note: natural substrates, polymer
   ids: BRENDA BR15977
- alpha-amylase (EC 3.2.1.1): 3 glycogen = maltotriose + maltotetraose + maltopentaose
   note: natural substrates, generic
   ids: BRENDA BS370974
- cellulase (EC 3.2.1.4): cellohexaose + H2O = 2 cellotriose
   note: natural substrates
   ids: BRENDA BR36955
- alpha-amylase (EC 3.2.1.1); neopullulanase (EC 3.2.1.135): amylose + H2O = maltotriose + maltotetraose + maltopentaose
   note: natural substrates, generic
   ids: BRENDA BS370863
- alpha-amylase (EC 3.2.1.1): dextrin + H2O = malto-oligosaccharides
   note: natural substrates, polymer
   ids: BRENDA BS407204
- alpha-glucosidase (EC 3.2.1.20): maltodextrin + H2O = alpha-D-glucose
   note: natural substrates, generic
   ids: BRENDA BS259701
- beta-glucosidase (EC 3.2.1.21): gentiotriose + 2 H2O = 3 D-glucose
   note: natural substrates
   ids: BRENDA BS370049
- beta-glucosidase (EC 3.2.1.21); glucan 1,3-beta-glucosidase (EC 3.2.1.58): laminarihexaose + 5 H2O = 6 D-glucose
   note: natural substrates
   ids: BRENDA BS370069
- endo-polygalacturonase (EC 3.2.1.15): (1,4-alpha-D-galacturonosyl)n+m + H2O = (1,4-alpha-D-galacturonosyl)n + (1,4-alpha-D-galacturonosyl)m
   note: natural substrates, generic, polymer
   ids: BRENDA BR15986
- galacturonan 1,4-alpha-galacturonidase (EC 3.2.1.67): [(1->4)-alpha-D-galacturonide]n + H2O = [(1->4)-alpha-D-galacturonide]n-1 + D-galacturonate
   note: natural substrates, generic, polymer
   ids: BRENDA BR16021
- exo-poly-alpha-digalacturonosidase (EC 3.2.1.82): [(1->4)-alpha-D-galacturonosyl]n + H2O = alpha-D-galacturonosyl-(1->4)-D-galacturonate + [(1->4)-alpha-D-galacturonosyl]n-2
   note: natural substrates, generic, polymer
   ids: BRENDA BR16027
- beta-glucosidase (EC 3.2.1.21); xylan 1,4-beta-xylosidase (EC 3.2.1.37): xylobiose + H2O = beta-D-xylose + D-xylose
   note: natural substrates
   ids: BRENDA BS369762
- chitinase (EC 3.2.1.14): N,N',N'',N''', N'''',N'''''-hexaacetylchitohexaose + 2 H2O = 3 N,N'-diacetylchitobiose
   note: natural substrates
   ids: BRENDA BS418012
- ginsenosidase type I (EC 3.2.1.193): ginsenoside Rc + H2O = compound Mc1 + D-glucose
   note: natural substrates
   ids: BRENDA BS448629
- ginsenosidase type I (EC 3.2.1.193): ginsenoside Rc + H2O = ginsenoside Rh2 + 2 D-glucose + L-arabinofuranose
   note: natural substrates
   ids: BRENDA BS448633
- ginsenosidase type I (EC 3.2.1.193): ginsenoside Rc + H2O = ginsenoside Rg3 + D-glucose + L-arabinofuranose
   note: natural substrates
   ids: BRENDA BS448632
- chitinase (EC 3.2.1.14); lysozyme (EC 3.2.1.17); exo-chitinase (non-reducing end) (EC 3.2.1.200); exo-chitinase (reducing end) (EC 3.2.1.201); endo-chitodextinase (EC 3.2.1.202); cellulase (EC 3.2.1.4): N,N',N'',N''',N''''-pentaacetylchitopentaose + H2O = N,N'-diacetylchitobiose + N,N',N''-triacetylchitotriose
   note: natural substrates
   ids: BRENDA BS373867
- glycosylceramidase (EC 3.2.1.62): galactosylsphingosine + H2O = beta-D-galactose + sphingosine
   note: natural substrates
   ids: BRENDA BS140067
- arabinan endo-1,5-alpha-L-arabinanase (EC 3.2.1.99): alpha-L-Ara-(1-5)-O-alpha-L-Ara-(1-5)-O-alpha-L-Ara-(1-5)-O-alpha-L-Ara-(1-5)-O-alpha-L-Ara + H2O = alpha-L-Ara-(1-5)-O-alpha-L-Ara-(1-5)-O-alpha-L-Ara + alpha-L-arabinofuranosyl-(1-5)-O-alpha-L-arabinofuranose
   note: natural substrates
   ids: BRENDA BR19224
- glucuronoarabinoxylan endo-1,4-beta-xylanase (EC 3.2.1.136); lysozyme (EC 3.2.1.17): more = more
   note: natural substrates, generic
   ids: BRENDA BS1440
- alpha-glucosidase (EC 3.2.1.20): soluble starch + H2O = alpha-D-glucose
   note: natural substrates
   ids: BRENDA BS380298
- alpha-amylase (EC 3.2.1.1): soluble starch + H2O = malto-oligosaccharides
   note: natural substrates, polymer
   ids: BRENDA BS407385
- glucan 1,4-alpha-maltohydrolase (EC 3.2.1.133): amylopectin + H2O = fragments of amylopectin + dextrin
   note: natural substrates, polymer, protein
   ids: BRENDA BS402423
- alpha-glucosidase (EC 3.2.1.20): amylopectin + H2O = alpha-D-glucose
   note: natural substrates, polymer
   ids: BRENDA BS259721
- amylo-alpha-1,6-glucosidase (EC 3.2.1.33): amylopectin + H2O = amylopectin + D-glucose
   note: natural substrates, polymer
   ids: BRENDA BS115711
- isoamylase (EC 3.2.1.68): amylopectin + H2O = amylose + linear maltooligosaccharides
   note: natural substrates, generic, polymer
   ids: BRENDA BS430879
- limit dextrinase (EC 3.2.1.142): polysaccharide + H2O = oligosaccharides
   note: natural substrates, generic, polymer
   ids: BRENDA BS139893
- glucan endo-1,2-beta-glucosidase (EC 3.2.1.71): beta-1,2-glucan + H2O = oligosaccharides
   note: natural substrates, generic, polymer
   ids: BRENDA BS140080
- xylan 1,4-beta-xylosidase (EC 3.2.1.37); non-reducing end alpha-L-arabinofuranosidase (EC 3.2.1.55): arabinoxylan + H2O = L-arabinose + D-xylose
   note: natural substrates
   ids: BRENDA BS380471
- glucan endo-1,6-beta-glucosidase (EC 3.2.1.75): pustulan + H2O = gentobiose + D-glucose
   note: natural substrates
   ids: BRENDA BS446340
- galacturonan 1,4-alpha-galacturonidase (EC 3.2.1.67): citrus pectin + H2O = galacturonic acid
   note: natural substrates
   ids: BRENDA BS446211
- iota-carrageenase (EC 3.2.1.157): iota-carrageenan + H2O = neo-iota-carratetraose
   note: natural substrates, generic
   ids: BRENDA BS431037
- iota-carrageenase (EC 3.2.1.157): iota-carrageenan + H2O = iota-carrabiose + iota-carratetraose
   note: natural substrates, generic
   ids: BRENDA BS448710
- dextranase (EC 3.2.1.11): dextran T40 + H2O = isomaltose + isomaltotriose
   note: natural substrates, generic, polymer
   ids: BRENDA BS407201
- alpha-amylase (EC 3.2.1.1): potato starch + H2O = malto-oligosaccharides
   note: natural substrates, polymer
   ids: BRENDA BS407294
- fructan beta-fructosidase (EC 3.2.1.80): 1,1,1-kestose + H2O = beta-D-fructose + sucrose
   note: natural substrates
   ids: BRENDA BR22672
- dextranase (EC 3.2.1.11): dextran T10 + H2O = isomaltose + isomaltotriose
   note: natural substrates, generic, polymer
   ids: BRENDA BS407199
- malto-alpha-amylase (reducing end) (EC 3.2.1.B8): cycloamylose + H2O = maltose + D-glucose
   note: natural substrates
   ids: BRENDA BS410796
- beta-agarase (EC 3.2.1.81): agar + H2O = neoagarotetraose + neoagarohexaose
   note: natural substrates
   ids: BRENDA BS384132
- beta-agarase (EC 3.2.1.81); extracellular agarase (EC 3.2.1.B1): agar + H2O = neoagarobiose + neoagarotetraose + neoagarohexaose
   note: natural substrates
   ids: BRENDA BS391196
- extracellular agarase (EC 3.2.1.B1): agar + H2O = neoagarobiose + neoagarotetraose
   note: natural substrates
   ids: BRENDA BS446101
- glucan 1,6-alpha-isomaltosidase (EC 3.2.1.94): glucooligosaccharides + H2O = isomaltose + D-glucose
   note: natural substrates, generic, polymer
   ids: BRENDA BS369789
- protodioscin 26-O-beta-D-glucosidase (EC 3.2.1.186); avenacosidase (EC 3.2.1.188): avenacoside A + H2O = 26-deglucoavenacoside A + D-glucose
   note: natural substrates
   ids: BRENDA BS421912
- mannan endo-1,4-beta-mannosidase (EC 3.2.1.78): guar gum + H2O = mannose + mannobiose + mannotriose
   note: natural substrates
   ids: BRENDA BS369870
- mannan endo-1,4-beta-mannosidase (EC 3.2.1.78): ivory nut mannan + H2O = mannobiose + mannotriose
   note: natural substrates
   ids: BRENDA BS369869
- malto-alpha-amylase (reducing end) (EC 3.2.1.B8): linear maltooligosaccharide + H2O = maltose + D-glucose
   note: natural substrates, generic, polymer
   ids: BRENDA BS410890
- unsaturated rhamnogalacturonyl hydrolase (EC 3.2.1.172): 2-O-(4-deoxy-beta-L-threo-hex-4-enopyranuronosyl)-alpha-L-rhamnopyranose + H2O = 4-deoxy-alpha-L-threo-hex-4-enopyranuronate + alpha-L-rhamnopyranose
   note: natural substrates
   ids: BRENDA BS411260
- alpha-amylase (EC 3.2.1.1): corn starch + H2O = malto-oligosaccharides
   note: natural substrates, polymer
   ids: BRENDA BS407186
- rhamnogalacturonan hydrolase (EC 3.2.1.171): rhamnogalacturonan I + H2O = rhamnogalacturonan I oligosaccharides with D-galacturonic acid at the reducing end and L-rhamnopyranose at the nonreducing end
   note: natural substrates, generic, polymer
   ids: BRENDA BS410989
- beta-glucosidase (EC 3.2.1.21): gentiotetraose + 3 H2O = 4 D-glucose
   note: natural substrates
   ids: BRENDA BS370050
- glucan 1,3-alpha-glucosidase (EC 3.2.1.84): mutan = glucan
   note: natural substrates, polymer
   ids: BRENDA BS398949
- lacto-N-biosidase (EC 3.2.1.140): lacto-N-fucopentaose I + H2O = lactose + Fuc-alpha-(1->2)-Gal-beta-(1->3)-GlcNAc
   note: natural substrates
   ids: BRENDA BS431048
- inulinase (EC 3.2.1.7): inulin + H2O = inulotriose + inulotetraose + inulopentaose
   note: natural substrates
   ids: BRENDA BS370993
- fructan beta-fructosidase (EC 3.2.1.80): inulin + 5 H2O = 5 beta-D-fructofuranose + alpha-D-glucopyranose
   note: natural substrates
   ids: BRENDA BS370991
- fructan beta-fructosidase (EC 3.2.1.80); beta-fructofuranosidase (EC 3.2.1.26): inulin + H2O = D-fructose + D-glucose + fructooligosaccharides
   note: natural substrates, generic, polymer
   ids: BRENDA BS392281
- inulinase (EC 3.2.1.7); fructan beta-fructosidase (EC 3.2.1.80): inulin + H2O = oligofructosides
   note: natural substrates, generic, polymer
   ids: BRENDA BS94623
- beta-amylase (EC 3.2.1.2): (alpha-D-glucopyranosyl-(1-4))n-alpha-D-glucopyranose + H2O = (alpha-D-glucopyranosyl-(1-4))n-2-alpha-D-glucopyranose + alpha-D-glucopyranosyl-(1-4)-beta-D-glucopyranose
   note: natural substrates, polymer
   ids: BRENDA BR22664
- dextranase (EC 3.2.1.11): dextran T70 + H2O = isomaltose + isomaltotriose
   note: natural substrates, generic, polymer
   ids: BRENDA BS407203
- glucan 1,4-beta-glucosidase (EC 3.2.1.74); beta-glucosidase (EC 3.2.1.21): 4-methylumbelliferyl beta-D-cellobioside + 2 H2O = 4-methylumbelliferol + 2 D-glucose
   note: natural substrates
   ids: BRENDA BS403896
- ginsenoside Rb1 beta-glucosidase (EC 3.2.1.192); ginsenosidase type IV (EC 3.2.1.194): ginsenoside Re + H2O = ginsenoside Rg2 + L-rhamnose
   note: natural substrates
   ids: BRENDA BS448638
- unsaturated rhamnogalacturonyl hydrolase (EC 3.2.1.172): 2-O-(4-deoxy-beta-L-threo-hex-4-enopyranuronosyl)-alpha-L-rhamnopyranose + H2O = 4-deoxy-alpha-L-threo-hex-4-enopyranuronate + L-rhamnopyranose
   note: natural substrates
   ids: BRENDA BS410686
- ginsenosidase type IV (EC 3.2.1.194); beta-glucosidase (EC 3.2.1.21): ginsenoside Re + H2O = ginsenoside Rg1 + L-rhamnose
   note: natural substrates
   ids: BRENDA BS423614
- unsaturated rhamnogalacturonyl hydrolase (EC 3.2.1.172): 2-O-(4-deoxy-beta-L-threo-hex-4-enopyranuronosyl)-alpha-L-rhamnopyranose + H2O = 5-dehydro-4-deoxy-D-glucuronate + L-rhamnopyranose
   note: natural substrates
   ids: BRENDA BR49489
- ginsenosidase type IV (EC 3.2.1.194); beta-glucosidase (EC 3.2.1.21): ginsenoside Rg2 + H2O = ginsenoside Rh1 + L-rhamnose
   note: natural substrates
   ids: BRENDA BS423617
- beta-L-rhamnosidase (EC 3.2.1.43): O-beta-L-rhamnopyranosyl-(1-3)-O-beta-L-rhamnopyranosyl-(1-3)-L-rhamnose + 2 H2O = 3 L-rhamnose
   note: natural substrates
   ids: BRENDA BR16002
- heparanase (EC 3.2.1.166): heparan sulfate proteoglycan + H2O = heparan sulfate fragment + truncated heparan sulfate proteoglycan
   note: natural substrates, generic, protein
   ids: BRENDA BS398904
- endo-alpha-sialidase (EC 3.2.1.129): alpha-2,8-linked polysialic acid + H2O = oligomers of polysialic acid
   note: natural substrates, generic, polymer
   ids: BRENDA BS402413
- dextranase (EC 3.2.1.11): dextran T2000 + H2O = isomaltose + isomaltotriose
   note: natural substrates, generic, polymer
   ids: BRENDA BS407200
- 20-O-multi-glycoside ginsenosidase (EC 3.2.1.195): ginsenoside Rg1 + H2O = protopanaxatriol + 2 D-glucose
   note: natural substrates
   ids: BRENDA BS448642
- ginsenoside Rb1 beta-glucosidase (EC 3.2.1.192); ginsenosidase type IV (EC 3.2.1.194); ginsenosidase type II (EC 3.2.1.B23): ginsenoside Rg1 + H2O = ginsenoside Rh1 + D-glucose
   note: natural substrates
   ids: BRENDA BS448643
- exo-alpha-sialidase (EC 3.2.1.18): polysialic acid + H2O = sialic acid
   note: natural substrates, polymer
   ids: BRENDA BS374395
- 3-deoxy-2-octulosonidase (EC 3.2.1.124): 3-deoxy-D-manno-2-octulosonic acid glycoside + H2O = tetrasaccharide of two repeating units
   note: natural substrates, generic
   ids: BRENDA BS361206
- endo-1,3(4)-beta-glucanase (EC 3.2.1.6): polysaccharides + H2O = oligosaccharides
   note: natural substrates, generic, polymer
   ids: BRENDA BS369782
- endo-alpha-sialidase (EC 3.2.1.129): poly(sialic) acids or oligo(sialic) acids containing alpha-2,8-linked N-acetylneuraminic acid + H2O = fragments of poly(sialic) acid or oligo(sialic) acids
   note: natural substrates, generic, polymer, protein
   ids: BRENDA BS361223
- fructan beta-fructosidase (EC 3.2.1.80): fructans + H2O = D-fructose
   note: natural substrates, generic
   ids: BRENDA BS369871
- 1,6-alpha-L-fucosidase (EC 3.2.1.127): immunoglobulin G glycopeptide + H2O = fragments of immunoglobuline G glycopeptide
   note: natural substrates
   ids: BRENDA BS361212
- alpha-mannosidase (EC 3.2.1.24): mannotriose + H2O = alpha-D-mannopyranose + mannobiose
   note: natural substrates
   ids: BRENDA BS94108
- alpha-mannosidase (EC 3.2.1.24): mannotetraose + H2O = alpha-D-mannopyranose + mannotriose
   note: natural substrates
   ids: BRENDA BS94109
- mannosyl-oligosaccharide 1,3-1,6-alpha-mannosidase (EC 3.2.1.114): Manalpha(1-6)(Manalpha(1-3))Manalpha(1-6)(Manalpha(1-2)Manalpha(1-3))Manbeta(1-4)GlcNAcbeta(1-4)GlcNAc + 2 H2O = Manalpha(1-6)(Manalpha(1-2)Manalpha(1-3))Manbeta(1-4)GlcNAcbeta(1-4)GlcNAc + 2 alpha-D-mannose
   note: natural substrates
   ids: BRENDA BS361097
- alpha-mannosidase (EC 3.2.1.24): Man5GlcNAc2 + H2O = Man4GlcNAc2 + alpha-D-mannopyranose
   note: natural substrates
   ids: BRENDA BS94087
- endoplasmic reticulum Man9GlcNAc2 1,2-alpha-mannosidase (EC 3.2.1.209); alpha-mannosidase (EC 3.2.1.24): Man9GlcNAc2 + H2O = Man5GlcNAc2 + Man6GlcNAc2 + Man7GlcNAc2 + Man8GlcNAc2 + alpha-D-mannopyranose
   note: natural substrates
   ids: BRENDA BS94057
- alpha-mannosidase (EC 3.2.1.24): Man7GlcNAc + 2 H2O = Man5GlcNAc + 2 alpha-D-mannopyranose
   note: natural substrates
   ids: BRENDA BS94060
- mannosyl-oligosaccharide 1,3-1,6-alpha-mannosidase (EC 3.2.1.114): Manalpha(1-6)[Manalpha(1-3)]Manalpha(1-6)[GlcNAcbeta(1-2)Manalpha(1-3)]Manbeta(1-4)GlcNAcbeta(1-4)GlcNAc + 2 H2O = Manalpha(1-6)[GlcNAcbeta(1-2)Manalpha(1-3)]Manbeta(1-4)GlcNAcbeta(1-4)GlcNAc + 2 alpha-D-mannose
   note: natural substrates
   ids: BRENDA BS361104
- alpha-mannosidase (EC 3.2.1.24): 2 Man9GlcNAc + 3 H2O = Man8GlcNAc + Man7GlcNAc + 3 alpha-D-mannopyranose
   note: natural substrates
   ids: BRENDA BS94062
- mannosyl-oligosaccharide 1,3-1,6-alpha-mannosidase (EC 3.2.1.114); alpha-mannosidase (EC 3.2.1.24): Man5GlcNAc2 + H2O = Man3GlcNAc2 + 2 alpha-D-mannopyranose
   note: natural substrates
   ids: BRENDA BS410894
- alpha-L-fucosidase (EC 3.2.1.51): [Man-alpha-(1->6)]-[Man-alpha-(1->3)]-Man-beta-(1->4)-GlcNAc-beta-(1->4)-[Fuc-alpha-(1->6)]GlcNAc + H2O = [Man-alpha-(1->6)]-[Man-alpha-(1->3)]-Man-beta-(1->4)-GlcNAc-beta-(1->4)-GlcNAc + alpha-L-fucose
   note: natural substrates
   ids: BRENDA BS139987
- 1,3-alpha-L-fucosidase (EC 3.2.1.111): Gal-beta-(1->4)-[Fuc-alpha-(1->3)]-GlcNAc-beta-(1->3)-Gal-beta-(1->4)-Glc-beta-R + H2O = Gal-beta-(1->4)-GlcNAc-beta-(1->3)-Gal-beta-(1->4)-Glc-beta-R + alpha-L-fucose
   note: natural substrates, generic
   ids: BRENDA BR48176
- alpha-L-fucosidase (EC 3.2.1.51): alpha-L-fucopyranosyl-(1->2)-beta-D-galactopyranosyl-(1->4)-2-acetamido-2-deoxy-D-galactitol + H2O = alpha-L-fucose + beta-D-galactopyranosyl-(1->4)-2-acetamido-2-deoxy-D-galactitol
   note: natural substrates
   ids: BRENDA BS369866
- alpha-L-fucosidase (EC 3.2.1.51): Fuc-alpha-(1->2)-Gal-beta-(1->3)-[Fuc-alpha-(1->6)]GlcNAc-beta-(1->3)-Gal-beta-(1->4)GlcNAc + H2O + H2O = alpha-L-fucose + Fuc-alpha-(1->2)-Gal-beta-(1->3)-GlcNAc-beta-(1->3)-Gal-beta-(1->4)GlcNAc + H2O
   note: natural substrates
   ids: BRENDA BS140018
- alpha-L-fucosidase (EC 3.2.1.51): Fuc-alpha-(1->2)-Gal-beta-(1->3)-[Fuc-alpha-(1->6)]GlcNAc-beta-(1->3)-Gal-beta-(1->4)GlcNAc + H2O = alpha-L-fucose + Gal-beta-(1->3)-[Fuc-alpha-(1->6)]GlcNAc-beta-(1->3)-Gal-beta-(1->4)GlcNAc
   note: natural substrates
   ids: BRENDA BS140017
- alpha-L-fucosidase (EC 3.2.1.51): Gal-beta-(1-3)-GlcNAc-beta-(1-3)-[Fuc-alpha-(1-4)]-Gal-beta-(1-4)-Glc + H2O = alpha-L-fucose + Gal-beta-(1-3)-GlcNAc-beta-(1-3)-Gal-beta-(1-4)-Glc
   note: natural substrates
   ids: BRENDA BS139982
- alpha-L-fucosidase (EC 3.2.1.51): lacto-N-fucopentaose II + H2O = alpha-L-fucose + Gal-beta-(1-3)-GlcNAc-beta-(1-3)-Gal-beta-(1-4)-Glc
   note: natural substrates
   ids: BRENDA BS139985
- alpha-L-fucosidase (EC 3.2.1.51): Fuc-alpha-(1-2)-Gal-beta-(1-3)-GlcNAc-beta-(1-3)-Gal-beta-(1-4)-Glc + H2O = alpha-L-fucose + Gal-beta-(1-3)-GlcNAc-beta-(1-3)-Gal-beta-(1-4)-Glc
   note: natural substrates
   ids: BRENDA BS139984
- oligoxyloglucan beta-glycosidase (EC 3.2.1.120): xyloglucan fragment oligosaccharide + H2O = isoprimeverose
   note: natural substrates, protein
   ids: BRENDA BS361156
- beta-glucosidase (EC 3.2.1.21); cellulase (EC 3.2.1.4); glucan 1,3-beta-glucosidase (EC 3.2.1.58); Thermococcus kodakaraensis beta-glycosidase (EC 3.2.1.B35): cellopentaose + 4 H2O = 5 D-glucose
   note: natural substrates
   ids: BRENDA BS370057
- beta-N-acetylhexosaminidase (EC 3.2.1.52): ganglioside GM2 + H2O = ganglioside GM3 + N-acetyl-beta-D-galactosamine
   note: natural substrates, generic
   ids: BRENDA BS446264
- alpha-amylase (EC 3.2.1.1): alpha-1,4-glucan + H2O = fragments of alpha-1,4-glucan
   note: natural substrates, generic, polymer, protein
   ids: BRENDA BS370858
- alpha-amylase (EC 3.2.1.1): amylose + H2O = fragments of amylose
   note: natural substrates, generic, protein
   ids: BRENDA BS370861
- dextranase (EC 3.2.1.11): glucan + H2O = fragments of glucan
   note: natural substrates, generic, polymer, protein
   ids: BRENDA BS370963
- inulinase (EC 3.2.1.7): inulin + H2O = inulooligosaccharides
   note: natural substrates, generic, polymer
   ids: BRENDA BS370992
- alpha-amylase (EC 3.2.1.1): starch + H2O = fragments of starch
   note: natural substrates, generic, protein
   ids: BRENDA BS371170
- iota-carrageenase (EC 3.2.1.157): iota-carrageenan + H2O = hydrolyzed iota-carrageenan
   note: natural substrates, generic
   ids: BRENDA BS379956
- alpha-glucosidase (EC 3.2.1.20): alpha-1,4-glucan + H2O = alpha-D-glucose
   note: natural substrates, polymer
   ids: BRENDA BS380463
- alpha-amylase (EC 3.2.1.1): starch + H2O = D-glucose disaccharides + D-glucose trisaccharides
   note: natural substrates, generic
   ids: BRENDA BS380762
- beta-primeverosidase (EC 3.2.1.149): 2-phenylethyl beta-vicianoside + H2O = 2-phenylethanol + 6-O-alpha-L-arabinopyranosyl-beta-D-glucopyranoside
   note: natural substrates
   ids: BRENDA BS189651
- hyaluronoglucosaminidase (EC 3.2.1.35): hyaluronan + H2O = hyaluronan oligomers
   note: natural substrates, generic, polymer
   ids: BRENDA BS380623
- heparanase (EC 3.2.1.166): heparan sulfate proteolycan + H2O = heparan sulfate fragment + truncated heparan sulfate proteoglycan
   note: natural substrates, generic, protein
   ids: BRENDA BS398905
- glucan 1,4-alpha-maltohydrolase (EC 3.2.1.133): alpha-(1,4)-glycosidic linked cyclodextrins + H2O = maltooligosaccharide
   note: natural substrates, generic, polymer
   ids: BRENDA BS402411
- endo-alpha-sialidase (EC 3.2.1.129): polysialic acid capsules of bacteria + H2O = oligomers of alpha 2,8-linked polysialic acid
   note: natural substrates, generic, polymer
   ids: BRENDA BS402850
- dextranase (EC 3.2.1.11): dextran T500 + H2O = isomaltose + isomaltotriose
   note: natural substrates, generic, polymer
   ids: BRENDA BS407202
- alpha-amylase (EC 3.2.1.1): Remazol Brilliant Blue dyed starch + H2O = malto-oligosaccharides
   note: natural substrates, polymer
   ids: BRENDA BS407315
- alpha-amylase (EC 3.2.1.1): Remazol Brilliant Blue-dyed starch + H2O = malto-oligosaccharides
   note: natural substrates, polymer
   ids: BRENDA BS407316
- mannan endo-1,6-alpha-mannosidase (EC 3.2.1.101): (1,6-beta-D-mannopyranosyl)n-1,6-beta-D-mannopyranose + H2O = (1,6-beta-D-mannopyranosyl)n-2-1,6-beta-D-mannopyranose  + 6-O-beta-D-mannopyranosyl-beta-D-mannopyranose
   note: natural substrates, polymer
   ids: BRENDA BR15978
- glycoprotein endo-alpha-1,2-mannosidase (EC 3.2.1.130): (Manalpha(1-2)Manalpha(1-6)(Manalpha(1-2)Manalpha(1-3))Manalpha(1-6))(Glcalpha(1-3)Manalpha(1-2)Manalpha(1-2)Manalpha(1-3))Manbeta(1-4)GlcNAcbeta(1-4)GlcNAc-R + H2O = (Manalpha(1-2)Manalpha(1-6)(Manalpha(1-2)Manalpha(1-3))Manalpha(1-6))(Manalpha(1-2)Manalpha(1-3))Manbeta(1-4)GlcNAcbeta(1-4)GlcNAc-R + Glcalpha(1-3)Man
   note: natural substrates, generic
   ids: BRENDA BR48194
- levanase (EC 3.2.1.65): levans + H2O = oligofructosides
   note: natural substrates, generic, polymer
   ids: BRENDA BS369785
- keratan-sulfate endo-1,4-beta-galactosidase (EC 3.2.1.103): keratan sulfate + H2O = keratan oligosaccharides
   note: natural substrates, generic, polymer
   ids: BRENDA BS139815
- non-reducing end alpha-L-arabinofuranosidase (EC 3.2.1.55): rye arabinoxylan + H2O = L-arabinose
   note: natural substrates, polymer
   ids: BRENDA BS415741
- mannosyl-oligosaccharide 1,3-1,6-alpha-mannosidase (EC 3.2.1.114): GlcNAc(Man)5GlcNAc + 2 H2O = GlcNAc(Man)3GlcNAc + 2 alpha-D-mannose
   note: natural substrates
   ids: BRENDA BS361085
- 6-phospho-beta-galactosidase (EC 3.2.1.85); 6-phospho-beta-glucosidase (EC 3.2.1.86): lactose-6-phosphate + H2O = D-glucose + beta-D-galactose-6-phosphate
   note: natural substrates
   ids: BRENDA BS369872
- chitinase (EC 3.2.1.14): solid beta-chitin + H2O = N,N'-diacetylchitobiose
   note: natural substrates, generic
   ids: BRENDA BS418083
- beta-galactosidase (EC 3.2.1.23): xyloglucan oligosaccharide + H2O = galactopyranose + xyloglucan oligosaccharide
   note: natural substrates, polymer
   ids: BRENDA BS446379
- galactan 1,3-beta-galactosidase (EC 3.2.1.145); galactan endo-beta-1,3-galactanase (EC 3.2.1.181): beta-(1-3)-D-galactotriose + H2O = beta-(1-3)-D-galactobiose + D-galactose
   note: natural substrates
   ids: BRENDA BR22661
- alpha-L-fucosidase (EC 3.2.1.51): alpha-L-Fuc-(1-2)-D-Gal + N-acetyl-D-glucosamine = alpha-L-Fuc-(1-3)-D-GlcNAc + D-galactose
   note: natural substrates
   ids: BRENDA BS139974
- alpha-L-fucosidase (EC 3.2.1.51): alpha-L-Fuc-(1-3)-D-Gal + N-acetyl-D-glucosamine = alpha-L-Fuc-(1-3)-D-GlcNAc + D-galactose
   note: natural substrates
   ids: BRENDA BS139972
- galactan 1,3-beta-galactosidase (EC 3.2.1.145): beta-(1-3)-D-galactan + H2O = beta-(1-3)-D-galactan + D-galactose
   note: natural substrates
   ids: BRENDA BS139899
- mannan endo-1,4-beta-mannosidase (EC 3.2.1.78): locust bean gum + H2O = mannose + galactose
   note: natural substrates, generic
   ids: BRENDA BS369868
- extracellular agarase (EC 3.2.1.B1): agarose + H2O = neoagarohexaose + neoagarotetraose + D-galactose
   note: natural substrates, generic
   ids: BRENDA BS446103
- alpha-L-fucosidase (EC 3.2.1.51): alpha-L-Fuc-(1-6)-D-Gal + N-acetyl-D-glucosamine = alpha-L-Fuc-(1-6)-D-GlcNAc + D-galactose
   note: natural substrates
   ids: BRENDA BS139973
- beta-galactofuranosidase (EC 3.2.1.146): beta-D-(1->5) galactofuranose tetramer + H2O = beta-D-(1->5) galactofuranose trimer + D-galactose
   note: natural substrates
   ids: BRENDA BR22662
- beta-galactosidase (EC 3.2.1.23): a beta-D-galactoside + H2O = D-galactose + an alcohol
   note: natural substrates, generic
   ids: BRENDA BS429169
- extracellular agarase (EC 3.2.1.B1): agar + H2O = neoagarobiose + D-galactose
   note: natural substrates
   ids: BRENDA BS446100
- beta-galactofuranosidase (EC 3.2.1.146): peptidophosphogalactomannan + H2O = peptidophosphogalactomannan + D-galactose
   note: natural substrates, generic, polymer
   ids: BRENDA BS369860
- alpha-L-fucosidase (EC 3.2.1.51): Fuc-alpha-(1-2)-Gal + H2O = alpha-L-fucose + D-galactose
   note: natural substrates
   ids: BRENDA BS140005
- alpha-galactosidase (EC 3.2.1.22): globotriaosylceramide + H2O = D-Galalpha(1,4)D-Glu-ceramide + D-galactose
   note: natural substrates, generic
   ids: BRENDA BS380614
- beta-glucuronidase (EC 3.2.1.31): retinyl-beta-glucuronide + H2O = retinol + D-glucuronide
   note: natural substrates, generic
   ids: BRENDA BS410988
- beta-mannosidase (EC 3.2.1.25): Manbeta1-4GlcNAcbeta(1-4)GlcNAcbeta-Asn + H2O = GlcNAc-(1-4)-beta-GlcNAc-Asn + beta-D-mannopyranose
   note: natural substrates
   ids: BRENDA BR15989
- alpha-mannosidase (EC 3.2.1.24): 3-O-alpha-D-mannopyranosyl-D-mannopyranose + H2O = 2 alpha-D-mannopyranose
   note: natural substrates
   ids: BRENDA BS94112
- amylo-alpha-1,6-glucosidase (EC 3.2.1.33): alpha-(1-6)-glucosyl cyclohexaamylose + H2O = cyclohexaamylose + D-glucose
   note: natural substrates
   ids: BRENDA BS115705
- alpha-mannosidase (EC 3.2.1.24): Man9-5GlcNAc + 4 H2O = Man5-3GlcNAc + 4 alpha-D-mannopyranose
   note: natural substrates
   ids: BRENDA BS94096
- alpha-mannosidase (EC 3.2.1.24): Manalpha(1-4)Manbeta(1-4)Man + H2O = alpha-D-mannopyranose + Manbeta(1-4)Man
   note: natural substrates
   ids: BRENDA BS94093
- alpha-mannosidase (EC 3.2.1.24): mannosyl rhamnose + H2O = alpha-D-mannopyranose + rhamnose
   note: natural substrates
   ids: BRENDA BS94114
- glucan endo-1,3-beta-D-glucosidase (EC 3.2.1.39): curdlan + H2O = laminarioligosaccharides + laminaribiose
   note: natural substrates, polymer
   ids: BRENDA BS430945
- glucan endo-1,3-beta-D-glucosidase (EC 3.2.1.39): laminariheptaose + 3 H2O = laminaritriose + 2 laminaribiose
   note: natural substrates
   ids: BRENDA BR15998
- oleuropein beta-glucosidase (EC 3.2.1.206): oleuropein + H2O = oleuropein agylcone + D-glucopyranose
   note: natural substrates
   ids: BRENDA BS438417
- cyclomaltodextrinase (EC 3.2.1.54): cyclomaltodextrins + H2O = linear maltodextrins
   note: natural substrates, generic
   ids: BRENDA BS369775
- beta-primeverosidase (EC 3.2.1.149): (R)-linalyl beta-vicianoside + H2O = linalol + 6-O-alpha-L-arabinopyranosyl-beta-D-glucopyranoside
   note: natural substrates
   ids: BRENDA BS189650
- alpha-L-fucosidase (EC 3.2.1.51): 3-fucosyllactitol + H2O = alpha-L-fucose + lactitol
   note: natural substrates
   ids: BRENDA BS139978
- glycosylceramidase (EC 3.2.1.62): 4-O-beta-D-galactopyranosyl-D-N-acetylglucosamine + H2O = beta-D-galactose + N-acetylglucosamine
   note: natural substrates
   ids: BRENDA BS140064
- chitinase (EC 3.2.1.14): N-acetylglucosamine oligomers + H2O = N-acetylglucosamine
   note: natural substrates, generic, polymer
   ids: BRENDA BS429316
- galacturonan 1,4-alpha-galacturonidase (EC 3.2.1.67): polygalacturonan + H2O = alpha-1,4-D-galacturonide + galacturonic acid
   note: natural substrates, generic, polymer
   ids: BRENDA BS446338
- 3-deoxyoctulosonase (EC 3.2.1.144): re-lipopolysaccharide + H2O = 3-deoxy-D-manno-octulosonic acid + lipopolysaccharide
   note: natural substrates, generic, polymer
   ids: BRENDA BS369859
- 1,6-alpha-L-fucosidase (EC 3.2.1.127); alpha-L-fucosidase (EC 3.2.1.51): 6-O-alpha-L-fucopyranosyl-N-acetylglucosamine + H2O = alpha-L-fucopyranose + N-acetyl-glucosamine
   note: natural substrates
   ids: BRENDA BS139991
- beta-primeverosidase (EC 3.2.1.149): benzyl 6-O-(beta-D-xylopyranosyl)-beta-D-glucopyranoside + H2O = benzyl alcohol + 6-O-(beta-D-xylopyranosyl)-beta-D-glucopyranose
   note: natural substrates
   ids: BRENDA BS189660
- kappa-carrageenase (EC 3.2.1.83): kappa-carrageen + H2O = kappa-neocarrabiose
   note: natural substrates
   ids: BRENDA BS446290
- kappa-carrageenase (EC 3.2.1.83): kappa-carrageen + H2O = kappa-neocarraoctaose + kappa-neocarrahexaose + kappa-neocarratetraose + kappa-neocarrabiose
   note: natural substrates
   ids: BRENDA BS446292
- kappa-carrageenase (EC 3.2.1.83): kappa-carrageen + H2O = kappa-neocarratetraose + kappa-neocarrabiose
   note: natural substrates
   ids: BRENDA BS446294
- kappa-carrageenase (EC 3.2.1.83): kappa-carrageen + H2O = kappa-neocarrahexaose + kappa-neocarratetraose
   note: natural substrates
   ids: BRENDA BS446291
- kappa-carrageenase (EC 3.2.1.83): kappa-carrageen + H2O = kappa-neocarratetraose + kappa-neocarrabiose + D-galactose
   note: natural substrates
   ids: BRENDA BS446295
- arabinan endo-1,5-alpha-L-arabinanase (EC 3.2.1.99): 1,5-alpha-L-arabinan + H2O = oligo-alpha-(1->5)-L-arabinoside
   note: natural substrates, generic
   ids: BRENDA BS430819
- glycosylceramidase (EC 3.2.1.62): oligoglycosylglucosyl-(1->1)-ceramide + H2O = ceramide + oligoglycosylglucose
   note: natural substrates, generic, polymer
   ids: BRENDA BS431085
- endoglycosylceramidase (EC 3.2.1.123): oligoglycosylglucosyl-(1<->1)-ceramide + H2O = ceramide + oligoglycosylglucose
   note: natural substrates, generic, polymer
   ids: BRENDA BS431086
- poly(ADP-ribose) glycohydrolase (EC 3.2.1.143): poly(ADP-D-ribose)n + H2O = poly(ADP-D-ribose)n-1 + ADP-ribose
   note: natural substrates, generic
   ids: BRENDA BS431112
- alpha-L-fucosidase (EC 3.2.1.51): 2'-fucosyllactitol + H2O = alpha-L-fucose + lactitol
   note: natural substrates
   ids: BRENDA BS139976
- alpha-L-fucosidase (EC 3.2.1.51): Fuc-alpha-(1-2)-Glc + H2O = alpha-L-fucose + D-glucose
   note: natural substrates
   ids: BRENDA BS140008
- alpha-L-fucosidase (EC 3.2.1.51): Fuc-alpha-(1-2)-Xyl + H2O = alpha-L-fucose + D-xylose
   note: natural substrates
   ids: BRENDA BS140010
- alpha-L-fucosidase (EC 3.2.1.51): Fuc-alpha-(1-3)-Gal + H2O = alpha-L-fucose + D-galactose
   note: natural substrates
   ids: BRENDA BS140006
- alpha-L-fucosidase (EC 3.2.1.51): Fuc-alpha-(1-3)-Glc + H2O = alpha-L-fucose + D-glucose
   note: natural substrates
   ids: BRENDA BS140009
- alpha-L-fucosidase (EC 3.2.1.51): Fuc-alpha-(1-4)-GlcNAc + H2O = alpha-L-fucose + N-acetyl-D-glucosamine
   note: natural substrates
   ids: BRENDA BS140011
- alpha-L-fucosidase (EC 3.2.1.51): Fuc-alpha-(1-6)-Gal + H2O = alpha-L-fucose + D-galactose
   note: natural substrates
   ids: BRENDA BS140007
- alpha-L-fucosidase (EC 3.2.1.51): Fuc-alpha-(1-6)-GlcNAc-beta-Asn + H2O = alpha-L-fucose + N-acetyl-D-glucosaminyl-Asn
   note: natural substrates
   ids: BRENDA BS140014
- alpha-L-fucosidase (EC 3.2.1.51): Gal-beta-(1-4)-GlcNAc-[Fuc-alpha-(1-4)]-beta-(1-3)-Gal-beta-(1-4)-Glc + H2O = alpha-L-fucose + Gal-beta-(1-4)-GlcNAc-beta-(1-3)-Gal-beta-(1-4)-Glc
   note: natural substrates
   ids: BRENDA BS139986
- alpha-L-fucosidase (EC 3.2.1.51): GalNAc-alpha-(1-3)-Gal-[Fuc-alpha-(1-2)] + H2O = alpha-L-fucose + GalNAc-alpha-(1-3)-Gal
   note: natural substrates
   ids: BRENDA BS139992
- endo-1,4-beta-xylanase (EC 3.2.1.8): corncob xylan + H2O = xylobiose + xylotriose + xylopentose + xylohexaose
   note: natural substrates
   ids: BRENDA BS446214
- carboxymethylcellulase (EC 3.2.1.203): (carboxymethyl)cellulose + H2O = (carboxymethyl)cellulose with endohydrolysed (1->4)-beta-D-glucosidic linkages
   note: natural substrates
   ids: BRENDA BS438020